Protein: SIRT2 (sirtuin 2)
Organism: Homo sapiens
Source: PhosphoSitePlus regulatory sites
Protein type: DEACETYLASE; Deacetylase; EC 3.5.1.-
UniProt: Q8IXJ6

Modified sites with a known effect (8):
- S25 phosphorylation: QEAQDSDsDSEGGAA | function: molecular association, regulation; intracellular localization | process: transcription, induced | other binding: DNA (disrupted) | PMID 29694890
- T101 phosphorylation: PDFRSPStGLYDNLE | domain SIR2 | function: molecular association, regulation | protein binding: Akt1 (induced) | PMID 24446434
- Y104 phosphorylation: RSPSTGLyDNLEKYH | domain SIR2 | function: protein degradation | process: apoptosis, induced; transcription, inhibited | note: transcription of p53 was attenuated; SIRT2 levels and stability decreases after phosphorylation;  apoptosis augmented by c-Src SIRT2 downregulation | PMID 24996174
- K183 sumoylation: IFSEVTPkCEDCQSL | function: enzymatic activity, inhibited | process: carcinogenesis, inhibited | note: SIRT2 is the deacetylase of P38 and its enzyme activity is inhibited by its SUMOylation, SUMOylation inhibits the carcinogenic phenotype in neurblastoma cells and is a tumor suppressor in mice | PMID 33316537
- S331 phosphorylation: PNPSTSAsPKKSPPP | function: activity, inhibited | process: cell cycle regulation | PMID 26303530
- K340 sumoylation: KKSPPPAkDEARTTE | function: enzymatic activity, inhibited | process: carcinogenesis, inhibited | note: SIRT2 is the deacetylase of P38 and its enzyme activity is inhibited by its SUMOylation, SUMOylation inhibits the carcinogenic phenotype in neurblastoma cells and is a tumor suppressor in mice | PMID 33316537
- S368 phosphorylation: PNPSTSAsPKKSPPP | function: enzymatic activity, inhibited | process: cell motility, altered; cell adhesion, altered; cell growth, altered | note: hyperphosphorylated during mitotic arrest;  ;  delay in cell growth of S368E mutant was observed; cell cycle-regulated phosphorylation | PMID 17488717; 18332217
- S372 phosphorylation: TSASPKKsPPPAKDE | function: enzymatic activity, induced | note: enzymatic activity of mutant S368A/S372A (but not S386A) was reduced 44% | PMID 17516032
